Regulon: SahR regulon
Organism: Pseudomonas putida KT2440
Source: RegPrecise 3
Regulator type: Transcription factor
Regulation mode: repressor
Size: 2 genes in 1 operons
Method: comparative genomics reconstruction; positions are relative to the first gene's start codon
Biological process: Methionine metabolism
Effector: S-adenosylhomocysteine
Regulator family: ArsR
Regulator locus tag: PP4966
Regulog: SahR - Pseudomonadaceae

Regulated operons:
Operon sahR-metK
  Site: ATATCAAAACTTTTTGATAT at -62 (score 7.2)
  sahR (PP4966): Transcriptional regulator of methionine metabolism, ArsR family
  metK (PP4967): S-adenosylmethionine synthetase (EC 2.5.1.6)
